PDS5B: pathway-derived functional interactions
Reactome functional interaction network. Organism: Homo sapiens.

- PDS5B is acted on by [catalysis, same complex, shared input] PLK1.
- PDS5B is acted on by [catalysis] CCNB1, CCNB2, CDK1, ESCO1, ESCO2, ESPL1.
- PDS5B is acted on by [expression control, same complex, shared input] RAD21.
- PDS5B is acted on by [expression control] CTCF.
- PDS5B is functionally linked, without direction, to [same complex, shared input] AHCTF1, AURKB, B9D2, BIRC5, BUB1, BUB1B, BUB3, CDC20, CDCA5, CDCA8, CENPA, CENPC, CENPE, CENPF, CENPH, CENPI, CENPK, CENPL, CENPM, CENPN, CENPO, CENPP, CENPQ, CENPS, CENPT, CENPU, CKAP5, CLASP1, CLASP2, CLIP1, DSN1, DYNC1H1, DYNC1I1, DYNC1I2, DYNC1LI1, DYNC1LI2, DYNLL1, DYNLL2, ERCC6L, INCENP, ITGB3BP, KIF18A, KIF2A, KIF2B, KIF2C, KNL1, KNTC1, MAD1L1, MAD2L1, MAPRE1, MAU2, MIS12, NDC80, NDE1, NDEL1, NIPBL, NSL1, NUDC, NUF2, NUP107, NUP133, NUP160, NUP37, NUP43, NUP85, NUP98, PAFAH1B1, PMF1, PPP1CC, RANBP2, RANGAP1, RCC2, RPS27, SEC13, SEH1L, SGO1, SGO2, SKA1, SKA2, SMC1A, SMC3, SPC24, SPC25, SPDL1, STAG1, STAG2, TAOK1, WAPL, XPO1, ZW10, ZWILCH, ZWINT.